EC 2.1.1.173: 23S rRNA (guanine2445-N2)-methyltransferase (BRENDA)
Reaction: S-adenosyl-L-methionine + guanine2445 in 23S rRNA = S-adenosyl-L-homocysteine + N2-methylguanine2445 in 23S rRNA
Class: Transferases > Transferring one-carbon groups > Methyltransferases
Synonyms: 23S RNA m(2)G2445 methyltransferase, m2G2445 methyltransferase, ribosomal large subunit methyltransferase, RlmKL, RlmL, Smu472, ycbY

Protein:
- Streptococcus mutans [Wang 2012]
- gene rlmL/ycbY has been renamed rlmKL; Escherichia coli [Kimura 2012]
- rlmL (P75864); Escherichia coli [Lesnyak 2006, Sergiev 2007, Reddy 2000, Kita 2013]
- rlmL (P75864) (gene rlmL, previously known as ycbY); Escherichia coli [Wang 2010]
- rlmL (P75864) (gene ycbY); Escherichia coli [Wang 2012]

Natural substrates and products:
- the bifunctional methyltransferase YcbY, i.e. RlmKL, adds the m7G2069 and m2G2445 modifications in Escherichia coli 23S rRNA, recognition of dual rRNA targets by YcbY; Escherichia coli [Wang 2012]
- S-adenosyl-L-methionine + guanine2069 in 23S rRNA -> S-adenosyl-L-homocysteine + N7-methylguanine2069 in 23S rRNA; Escherichia coli [Kimura 2012, Wang 2012]
- S-adenosyl-L-methionine + guanine2445 in 23S rRNA -> S-adenosyl-L-homocysteine + N2-methylguanine2445 in 23S rRNA; Escherichia coli [Sergiev 2007, Wang 2010, Kimura 2012, Wang 2012, Kita 2013]
- S-adenosyl-L-methionine + guanine2445 in 23S rRNA -> S-adenosyl-L-homocysteine + N2-methylguanine2445 in 23S rRNA (N2-methylguanosine2445 of the 23S rRNA is located in a cluster of modified nucleotides concentrated at the peptidyl transferase center of the ribosome. It is likely that the G2445 modification is necessary for prevention of nonfunctional secondary or tertiary structure formation at the peptidyl transferase center); Escherichia coli [Lesnyak 2006]
- S-adenosyl-L-methionine + guanine2445 in 23S rRNA -> S-adenosyl-L-homocysteine + N2-methylguanine2445 in 23S rRNA (Smu472 adds the m2G2445 modification); Streptococcus mutans [Wang 2012]

Substrates and products:
- Smu776 does not target G2069, and this nucleotide remains unmodified in Gram-positive rRNAs; Streptococcus mutans [Wang 2012]
- helix 80 and the 12 nt ss region are critical sites necessary for m2G2445 and m7G2069 formation. Transcript 7, which lacks helix 80 and the 12 nt single-strand region, is not methylated at either position; Escherichia coli [Kimura 2012]
- S-adenosyl-L-methionine + guanine2069 in 23S rRNA -> S-adenosyl-L-homocysteine + N7-methylguanine2069 in 23S rRNA (m7G2069 modification by YcbY is stoichiometric); Escherichia coli [Wang 2012]
- S-adenosyl-L-methionine + guanine2445 in 23S rRNA -> S-adenosyl-L-homocysteine + N2-methylguanine2445 in 23S rRNA; Streptococcus mutans [Wang 2012]
- S-adenosyl-L-methionine + guanine2445 in 23S rRNA -> S-adenosyl-L-homocysteine + N2-methylguanine2445 in 23S rRNA (RlmL possessing an additional RNA-binding domain acts on naked ribosomal RNA or early assembly intermediates in the cell); Escherichia coli [Sergiev 2007]
- S-adenosyl-L-methionine + guanine2445 in 23S rRNA -> S-adenosyl-L-homocysteine + N2-methylguanine2445 in 23S rRNA (duplex formation of H74 is not required for the m2G2445 formation. The 29-mer single-stranded transcript 6, which consists of residues C2422 to A2450, can form m2G2445 efficiently); Escherichia coli [Kimura 2012]
- S-adenosyl-L-methionine + guanine2445 in 23S rRNA -> S-adenosyl-L-homocysteine + N2-methylguanine2445 in 23S rRNA (m2G2445 modification by YcbY is stoichiometric); Escherichia coli [Wang 2012]
- S-adenosyl-L-methionine + guanine2445 in 23S rRNA -> S-adenosyl-L-homocysteine + N2-methylguanine2445 in 23S rRNA (recombinant YcbY protein is able to methylate 23S rRNA purified from the ycbY knock-out strain in vitro, assembled 50S subunits are not a substrate for the methylase); Escherichia coli [Lesnyak 2006]

Cofactors:
- S-adenosyl-L-methionine; Escherichia coli, Streptococcus mutans [Kimura 2012, Wang 2012]
- S-adenosyl-L-methionine (dependent on); Escherichia coli [Wang 2010]

Metals and ions:
- Mg2+ (required); Escherichia coli [Kimura 2012]

Function:
- RlmKL is involved in the efficient assembly of 50S subunit in a mutant strain lacking an RNA helicase deaD; Escherichia coli [Kimura 2012]
- evolution (the enzyme is a member of the COG1092 family, evolutionary implications of the apparent emergence of Escherichia coli YcbY from the fusion of Streptococcus mutans Smu472 and Smu776 orthologues are considered); Streptococcus mutans, Escherichia coli [Wang 2012]
- malfunction (deletion of rlmL/ycbY results in a slight growth reduction phenotype); Escherichia coli [Kimura 2012]
- malfunction (insertions in both uup and ycbY confer a Uup- phenotype. It is concluded that ycbY and uup constitute a single operon and that the failure of the ycbY insertion to complement mutations in uup is because of a polarity effect associated with the former); Escherichia coli [Reddy 2000]
- malfunction (knock-out of the ycbY gene leads to loss of modification at G2445 and growth retardation. Growth competition with the parental wild-type strain leads to a gradual decrease in the knock-out strain cells proportion in the media); Escherichia coli [Lesnyak 2006]
- malfunction (lack of G2445 methylation as a consequence of deletion of the rlmL(ycbY) gene causes significant growth retardation); Escherichia coli [Sergiev 2007]
- physiological function (cooperative methylation of helix 74 by RlmKL plays a key role in the efficient assembly of the 50S subunit, RlmKL enzyme is an example of a methyltransferase catalyzing two mechanistically different types of RNA modification. RlmKL has an unwinding activity of Helix 74, facilitating cooperative methylations of m7G2069 and m2G2445 during biogenesis of 50S subunit. Methyltransferase RlmL, encoded by rlmL/ycbY, catalyzes S-adenosyl-L-methionine-dependent m2G2445 formation); Escherichia coli [Kimura 2012]
- physiological function (it is likely that the G2445 modification is necessary for prevention of nonfunctional secondary or tertiary structure formation at the peptidyl transferase center); Escherichia coli [Lesnyak 2006]
- physiological function (the N-terminal region of YcbY adds the m2G2445 modification, while the C-terminal region of YcbY is responsible for the m7G2069 methylation on the opposite side of the same helix, H74. YcbY enzyme is an example of a methyltransferase catalyzing two mechanistically different types of RNA modification); Escherichia coli [Wang 2012]

Variants:
- generation of a ycbY knock-out strain, completely inactive in methylation, from Escherichia coli strain BW25113 and complementation with active ycbY; Escherichia coli [Wang 2012]
- generation of several base-flipping mutant enzymes lacking m2G2445 formation activity, overview; Escherichia coli [Kimura 2012]

Subunits:
- RlmKL is a fused methyltransferase consisting of an N-terminal RlmL domain and a C-terminal RlmK domain; Escherichia coli [Kimura 2012]
- structure comparisosns of Streptococcus mutans proteins Smu472 and Smu776 with Escherichia coli RlmKL protein, the active site and their folding patterns respectively resemble each other, overview; Streptococcus mutans [Wang 2012]
- structure comparisosns with Streptococcus mutans proteins Smu472 and Smu776, the active site and their folding patterns respectively resemble each other, overview; Escherichia coli [Wang 2012]
- x * 78854, calculated from sequence; Escherichia coli [Reddy 2000]
- x * 78900, about, sequence calculation, x * 82000, recombinant His6-tagged enzyme, SDS-PAGE; Escherichia coli [Wang 2010]
- x * 79000, SDS-PAGE; Escherichia coli [Lesnyak 2006]

Molecular weight:
- 78854 Da (x * 78854, calculated from sequence); Escherichia coli [Reddy 2000]
- 78900 Da (x * 78900, about, sequence calculation, x * 82000, recombinant His6-tagged enzyme, SDS-PAGE); Escherichia coli [Wang 2010]
- 79000 Da (x * 79000, SDS-PAGE); Escherichia coli [Lesnyak 2006]
- 82000 Da (x * 78900, about, sequence calculation, x * 82000, recombinant His6-tagged enzyme, SDS-PAGE); Escherichia coli [Wang 2010]

pH optimum:
- 7.5 (assay at); Escherichia coli [Kimura 2012]

Temperature optimum:
- 37 °C (assay at); Escherichia coli [Kimura 2012]

Crystal structure:
- purified recombinant His6-tagged RlmL, hanging drop vapour diffusion method, mixing of 0.002 ml of 20 mg/ml protein in 20 mM Tris-HCl, pH 8.0, S-adenosyl-L-homocysteine-saturated, and 200 mM NaCl, with 0.002 ml of reservoir solution containing 0.1 M HEPES, pH 7.0, and 12% w/v PEG 8000, and with 0.001 ml of 30%(w/v) n-octanoylsucrose solution, addition of 2 mM S-adenosyl-L-methionine, equilibration against 0.5 ml of reservoir solution, method optimization, X-ray diffraction structure determination and analysis at 2.2 A resolution; Escherichia coli [Wang 2010]

Cloning:
- expressed in Staphylococcus aureus; Escherichia coli [Kita 2013]
- gene rlmKL, DNA and amino acid sequence determination and analysis, gene rlmL/ycbY has been renamed rlmKL; Escherichia coli [Kimura 2012]
- gene rlmL, expression of recombinant His6-tagged RlmL in Escherichia coli strain BL21(DE3); Escherichia coli [Wang 2010]
- YcbY protein carrying a C-terminal His6 tag is expressed in Escherichia coli; Escherichia coli [Lesnyak 2006]

Purification:
- recombinant enzyme; Escherichia coli [Lesnyak 2006]
- recombinant His6-tagged RlmL from Escherichia coli strain BL21(DE3) by nickel affinity chromatography and gel filtration to homogeneity; Escherichia coli [Wang 2010]

Names used:
- 23S RNA m(2)G2445 methyltransferase; Escherichia coli [Wang 2010]
- m2G2445 methyltransferase; Escherichia coli, Streptococcus mutans [Kimura 2012, Wang 2012]
- ribosomal large subunit methyltransferase; Escherichia coli [Wang 2012]
- RlmKL; Escherichia coli [Kimura 2012, Wang 2012]
- RlmL; Escherichia coli [Lesnyak 2006, Sergiev 2007, Wang 2010, Kimura 2012]
- Smu472; Streptococcus mutans [Wang 2012]
- ycbY; Escherichia coli [Lesnyak 2006, Sergiev 2007, Reddy 2000, Wang 2010, Wang 2012, Kita 2013]

References:
[Lesnyak 2006] Lesnyak, D.V.; Sergiev, P.V.; Bogdanov, A.A.; Dontsova, O.A. Identification of Escherichia coli m2G methyltransferases: I. the ycbY gene encodes a methyltransferase specific for G2445 of the 23 S rRNA (2006), J. Mol. Biol., 364, 20-25.
[Sergiev 2007] Sergiev, P.V.; Bogdanov, A.A.; Dontsova, O.A. Ribosomal RNA guanine-(N2)-methyltransferases and their targets (2007), Nucleic Acids Res., 35, 2295-2301.
[Reddy 2000] Reddy, M.; Gowrishankar, J. Characterization of the uup locus and its role in transposon excisions and tandem repeat deletions in Escherichia coli (2000), J. Bacteriol., 182, 1978-1986.
[Wang 2010] Wang, K.T.; Ma, L.; Nan, J.; Su, X.D.; Li, L. Purification, crystallization and preliminary X-ray crystallographic analysis of 23S RNA m(2)G2445 methyltransferase RlmL from Escherichia coli (2010), Acta Crystallogr. Sect. F, 66, 1484-1486.
[Kimura 2012] Kimura, S.; Ikeuchi, Y.; Kitahara, K.; Sakaguchi, Y.; Suzuki, T.; Suzuki, T. Base methylations in the double-stranded RNA by a fused methyltransferase bearing unwinding activity (2012), Nucleic Acids Res., 40, 4071-4085.
[Wang 2012] Wang, K.T.; Desmolaize, B.; Nan, J.; Zhang, X.W.; Li, L.F.; Douthwaite, S.; Su, X.D. Structure of the bifunctional methyltransferase YcbY (RlmKL) that adds the m7G2069 and m2G2445 modifications in Escherichia coli 23S rRNA (2012), Nucleic Acids Res., 40, 5138-5148.
[Kita 2013] Kita, S.; Tanaka, Y.; Hirano, N.; Kimura, S.; Suzuki, T.; Suzuki, T.; Yao, M.; Tanaka, I. Crystal structure of a putative methyltransferase SAV1081 from Staphylococcus aureus (2013), Protein Pept. Lett., 20, 530-537.